SUT1 (SGD:S000003130)
GO-CAM causal activity model. Organism: Saccharomyces cerevisiae S288C.

Annotated activities:
- SUT1 has RNA polymerase II-specific DNA-binding transcription factor binding; input CYC8 [physical interaction: PMID 11401714]
- SUT1 has RNA polymerase II-specific DNA-binding transcription factor binding [genetic interaction: PMID 11401714]
- SUT1 acts in negative regulation of transcription by RNA polymerase II (part of positive regulation of conjugation with cellular fusion; input NCE102; input PRR2) [genetic interaction: PMID 23872066]
- SUT1 acts in positive regulation of transcription by RNA polymerase II (part of positive regulation of sterol import) [mutant phenotype: PMID 19793923]
- SUT1 acts in negative regulation of transcription by RNA polymerase II (part of negative regulation of filamentous growth of a population of unicellular organisms (part of cellular response to starvation); input GAT2; input RHO3; input NCE102; input HAP4; input MGA1; input RHO5; input PRR2; input MSN4) [mutant phenotype: PMID 23223039]
Other statements:
- SUT1 (located in cytoplasm) [high throughput direct assay: PMID 22842922]
- SUT1 (located in nucleus) [direct assay: PMID 11248676]
- SUT1 (located in nucleus) [high throughput direct assay: PMID 22842922]